Organism: Saccharomyces cerevisiae S288C
Source: Saccharomyces Genome Database (part 5 of 6)

- SPP382 (YLR424W), mRNA splicing protein SPP382: microarray RNA expression level, cellular response to stress
- MAG2 (YLR427W), RING-type E3 ubiquitin transferase MAG2: microarray RNA expression level, cellular response to stress
- CRN1 (YLR429W), coronin: microarray RNA expression level, cellular response to stress
- IMD3 (YLR432W), IMP dehydrogenase IMD3: microarray RNA expression level, cellular response to stress; microarray RNA expression level
- TSR2 (YLR435W), Tsr2p: microarray RNA expression level, cellular response to stress
- DIF1 (YLR437C), Dif1p: microarray RNA expression level, cellular response to stress
- CAR2 (YLR438W), ornithine-oxo-acid transaminase: microarray RNA expression level, cellular response to stress; microarray RNA expression level
- MRPL4 (YLR439W), mitochondrial 54S ribosomal protein uL29m MRPL4: microarray RNA expression level, cellular response to stress
- RPS1A (YLR441C), 40S ribosomal protein eS1 RPS1A: microarray RNA expression level, cellular response to stress; microarray RNA expression level
- ECM7 (YLR443W), Ecm7p: microarray RNA expression level, cellular response to stress
- NGK1 (YLR446W), hexokinase: microarray RNA expression level, cellular response to stress; microarray RNA expression level
- RPL6B (YLR448W), 60S ribosomal protein eL6 RPL6B: microarray RNA expression level
- FPR4 (YLR449W), peptidylprolyl isomerase FPR4: microarray RNA expression level, cellular response to stress; microarray RNA expression level
- SST2 (YLR452C), GTPase-activating protein SST2: microarray RNA expression level, cellular response to stress
- PDP3 (YLR455W), Pdp3p: microarray RNA expression level, cellular response to stress
- NBP1 (YLR457C), Nbp1p: microarray RNA expression level, cellular response to stress
- YLR460C, uncharacterized protein: microarray RNA expression level, cellular response to stress; microarray RNA expression level
- PAU4 (YLR461W), seripauperin PAU4: microarray RNA expression level, cellular response to stress
- YLR462W, uncharacterized protein: microarray RNA expression level, cellular response to stress; microarray RNA expression level
- YLR464W, uncharacterized protein: microarray RNA expression level, cellular response to stress
- YRF1-4 (YLR466W), Y' element ATP-dependent helicase protein 1 copy 4: microarray RNA expression level, cellular response to stress
- YRF1-5 (YLR467W), Y' element ATP-dependent helicase protein 1 copy 5: microarray RNA expression level
- YAP1 (YML007W), DNA-binding transcription factor YAP1: microarray RNA expression level, cellular response to stress
- ERG6 (YML008C), sterol 24-C-methyltransferase: microarray RNA expression level, cellular response to stress
- SPT5 (YML010W), transcription elongation factor SPT5: microarray RNA expression level, cellular response to stress
- RAD33 (YML011C), Rad33p: microarray RNA expression level, cellular response to stress
- UBX2 (YML013W), Ubx2p: microarray RNA expression level, cellular response to stress
- YML018C, uncharacterized protein: microarray RNA expression level, cellular response to stress
- UNG1 (YML021C), uracil-DNA glycosylase: microarray RNA expression level, cellular response to stress
- APT1 (YML022W), adenine phosphoribosyltransferase APT1: microarray RNA expression level, cellular response to stress; microarray RNA expression level
- NSE5 (YML023C), Smc5-Smc6 complex subunit NSE5: microarray RNA expression level, cellular response to stress
- RPS17A (YML024W), 40S ribosomal protein eS17 RPS17A: chromatin immunoprecipitation-chip; microarray RNA expression level
- YML6 (YML025C), mitochondrial 54S ribosomal protein uL4m YML6: chromatin immunoprecipitation-chip
- RPS18B (YML026C), 40S ribosomal protein uS13 RPS18B: chromatin immunoprecipitation-chip; microarray RNA expression level
- TSA1 (YML028W), thioredoxin peroxidase TSA1: microarray RNA expression level
- AMD1 (YML035C), AMP deaminase: microarray RNA expression level, cellular response to stress
- CGI121 (YML036W), Cgi121p: microarray RNA expression level, cellular response to stress
- RRN11 (YML043C), Rrn11p: microarray RNA expression level, cellular response to stress; microarray RNA expression level
- PRP39 (YML046W), Prp39p: microarray RNA expression level, cellular response to stress
- PRM6 (YML047C), pheromone-regulated K(+) transporter PRM6: microarray RNA expression level, cellular response to stress
- CYB2 (YML054C), L-lactate dehydrogenase (cytochrome): microarray RNA expression level, cellular response to stress
- IMD4 (YML056C), IMP dehydrogenase IMD4: microarray RNA expression level, cellular response to stress; microarray RNA expression level
- HUG1 (YML058W-A), Hug1p: microarray RNA expression level, cellular response to stress
- OGG1 (YML060W), 8-oxoguanine glycosylase OGG1: microarray RNA expression level, cellular response to stress
- PIF1 (YML061C), DNA helicase PIF1: microarray RNA expression level, cellular response to stress
- RPS1B (YML063W), 40S ribosomal protein eS1 RPS1B: microarray RNA expression level, cellular response to stress; microarray RNA expression level
- POB3 (YML069W), FACT complex subunit POB3: microarray RNA expression level, cellular response to stress
- RPL6A (YML073C), 60S ribosomal protein eL6 RPL6A: microarray RNA expression level, cellular response to stress; microarray RNA expression level
- HMG1 (YML075C), hydroxymethylglutaryl-CoA reductase (NADPH) HMG1: microarray RNA expression level, cellular response to stress
- BET5 (YML077W), TRAPP subunit BET5: microarray RNA expression level, cellular response to stress
- YML082W, putative cystathionine gamma-synthase: microarray RNA expression level, cellular response to stress
- RPM2 (YML091C), ribonuclease P: microarray RNA expression level
- UTP14 (YML093W), Utp14p: microarray RNA expression level, cellular response to stress
- CUE4 (YML101C), Cue4p: microarray RNA expression level, cellular response to stress
- URA5 (YML106W), orotate phosphoribosyltransferase URA5: microarray RNA expression level, cellular response to stress; microarray RNA expression level
- COQ5 (YML110C), 2-hexaprenyl-6-methoxy-1,4-benzoquinone methyltransferase: microarray RNA expression level, cellular response to stress
- ATR1 (YML116W), borate transporter: microarray RNA expression level, cellular response to stress
- YML116W-A: microarray RNA expression level, cellular response to stress
- YML119W, uncharacterized protein: microarray RNA expression level, cellular response to stress
- NDI1 (YML120C), NADH-ubiquinone reductase (H(+)-translocating) NDI1: microarray RNA expression level, cellular response to stress
- GTR1 (YML121W), Rag GTPase GTR1: microarray RNA expression level, cellular response to stress
- YML122C, uncharacterized protein: microarray RNA expression level, cellular response to stress
- TUB3 (YML124C), alpha-tubulin TUB3: microarray RNA expression level, cellular response to stress
- PGA3 (YML125C), cytochrome-b5 reductase: microarray RNA expression level, cellular response to stress
- ERG13 (YML126C), hydroxymethylglutaryl-CoA synthase: microarray RNA expression level, cellular response to stress
- YML131W, uncharacterized protein: microarray RNA expression level, cellular response to stress
- YML133C, Y' element ATP-dependent helicase: microarray RNA expression level, cellular response to stress
- CDC5 (YMR001C), polo kinase CDC5: microarray RNA expression level
- AIM34 (YMR003W), Aim34p: microarray RNA expression level, cellular response to stress
- PLB2 (YMR006C), lysophospholipase: microarray RNA expression level, cellular response to stress; microarray RNA expression level
- PLB1 (YMR008C), lysophospholipase: microarray RNA expression level, cellular response to stress
- ADI1 (YMR009W), acireductone dioxygenase (Ni2+-requiring): microarray RNA expression level, cellular response to stress
- BUD22 (YMR014W), Bud22p: microarray RNA expression level, cellular response to stress
- ERG5 (YMR015C), C-22 sterol desaturase: microarray RNA expression level, cellular response to stress
- SPO20 (YMR017W), Spo20p: microarray RNA expression level, cellular response to stress
- STB4 (YMR019W), Stb4p: microarray RNA expression level, cellular response to stress
- MSS1 (YMR023C), Mss1p: microarray RNA expression level, cellular response to stress
- PEX12 (YMR026C), ubiquitin-protein ligase peroxin 12: microarray RNA expression level, cellular response to stress
- TAP42 (YMR028W), Tap42p: microarray RNA expression level, cellular response to stress
- EIS1 (YMR031C), Eis1p: microarray RNA expression level, cellular response to stress
- HOF1 (YMR032W), formin-binding protein HOF1: microarray RNA expression level, cellular response to stress
- RCH1 (YMR034C), Rch1p: microarray RNA expression level, cellular response to stress
- SUB1 (YMR039C), chromatin-binding transcription coactivator SUB1: microarray RNA expression level, cellular response to stress
- ARA2 (YMR041C), D-arabinose 1-dehydrogenase (NAD(P)(+)) ARA2: microarray RNA expression level, cellular response to stress; microarray RNA expression level
- CSM3 (YMR048W), Csm3p: microarray RNA expression level
- ERB1 (YMR049C), ribosome biogenesis protein ERB1: microarray RNA expression level, cellular response to stress; microarray RNA expression level
- FET3 (YMR058W), ferroxidase FET3: microarray RNA expression level, cellular response to stress; microarray RNA expression level
- KAR5 (YMR065W), Kar5p: microarray RNA expression level, cellular response to stress
- MOT3 (YMR070W), Mot3p: microarray RNA expression level, cellular response to stress
- IRC21 (YMR073C), Irc21p: microarray RNA expression level, cellular response to stress
- YMR075C-A, uncharacterized protein: microarray RNA expression level
- VPS20 (YMR077C), ESCRT-III subunit protein VPS20: microarray RNA expression level, cellular response to stress; microarray RNA expression level
- CTF18 (YMR078C), Ctf18p: microarray RNA expression level, cellular response to stress
- SEC14 (YMR079W), phosphatidylinositol/phosphatidylcholine transfer protein SEC14: microarray RNA expression level, cellular response to stress
- NAM7 (YMR080C), ATP-dependent RNA helicase NAM7: microarray RNA expression level, cellular response to stress
- ADH3 (YMR083W), alcohol dehydrogenase ADH3: microarray RNA expression level, cellular response to stress; microarray RNA expression level
- YMR085W, uncharacterized protein: microarray RNA expression level, cellular response to stress; microarray RNA expression level
- SEG1 (YMR086W), Seg1p: microarray RNA expression level, cellular response to stress
- PDL32 (YMR087W), putative ADP-ribose 1''-phosphate phosphatase: microarray RNA expression level, cellular response to stress
- YTA12 (YMR089C), m-AAA protease subunit YTA12: microarray RNA expression level, cellular response to stress
- YMR090W, uncharacterized protein: microarray RNA expression level, cellular response to stress
- UTP15 (YMR093W), snoRNA-binding rRNA-processing protein UTP15: microarray RNA expression level, cellular response to stress; microarray RNA expression level
- SNO1 (YMR095C), putative pyridoxal 5'-phosphate synthase: microarray RNA expression level, cellular response to stress
- SNZ1 (YMR096W), pyridoxine biosynthesis protein SNZ1: microarray RNA expression level, cellular response to stress; microarray RNA expression level
- MTG1 (YMR097C), putative GTPase MTG1: microarray RNA expression level, cellular response to stress
- YPK2 (YMR104C), putative protein kinase YPK2: microarray RNA expression level, cellular response to stress
- ILV2 (YMR108W), acetolactate synthase catalytic subunit: microarray RNA expression level
- FOL3 (YMR113W), dihydrofolate synthase: microarray RNA expression level, cellular response to stress
- ASC1 (YMR116C), 40S ribosomal protein RACK1 ASC1: microarray RNA expression level
- SHH3 (YMR118C), protein SHH3: microarray RNA expression level, cellular response to stress
- YMR119W-A: microarray RNA expression level
- ADE17 (YMR120C), bifunctional phosphoribosylaminoimidazolecarboxamide formyltransferase/IMP cyclohydrolase ADE17: microarray RNA expression level, cellular response to stress; microarray RNA expression level
- RPL15B (YMR121C), 60S ribosomal protein eL15 RPL15B: microarray RNA expression level, cellular response to stress; microarray RNA expression level
- NCW1 (YMR122W-A), Ncw1p: microarray RNA expression level, cellular response to stress
- PKR1 (YMR123W), Pkr1p: microarray RNA expression level, cellular response to stress
- DLT1 (YMR126C), Dlt1p: microarray RNA expression level, cellular response to stress
- ECM16 (YMR128W), ATP-dependent RNA helicase ECM16: microarray RNA expression level, cellular response to stress
- RRB1 (YMR131C), ribosome biosynthesis protein RRB1: microarray RNA expression level, cellular response to stress
- ERG29 (YMR134W), Erg29p: microarray RNA expression level, cellular response to stress
- GAT2 (YMR136W), Gat2p: microarray RNA expression level
- CIN4 (YMR138W), Arf family GTPase CIN4: microarray RNA expression level, cellular response to stress
- RPL13B (YMR142C), 60S ribosomal protein eL13 RPL13B: microarray RNA expression level
- RPS16A (YMR143W), 40S ribosomal protein uS9 RPS16A: microarray RNA expression level, cellular response to stress
- FDO1 (YMR144W), Fdo1p: microarray RNA expression level, cellular response to stress; microarray RNA expression level
- NDE1 (YMR145C), NADH-ubiquinone reductase (H(+)-translocating) NDE1: microarray RNA expression level
- TIF34 (YMR146C), translation initiation factor eIF3 subunit i: microarray RNA expression level, cellular response to stress; microarray RNA expression level
- ALD3 (YMR169C), aldehyde dehydrogenase (NAD(+)) ALD3: microarray RNA expression level, cellular response to stress
- DDR48 (YMR173W), DNA damage-responsive protein 48: microarray RNA expression level
- YMR173W-A: microarray RNA expression level, cellular response to stress; microarray RNA expression level
- SIP18 (YMR175W), Sip18p: microarray RNA expression level, cellular response to stress
- FPY1 (YMR178W), flavin adenine dinucleotide pyrophosphatase: microarray RNA expression level, cellular response to stress
- SPT21 (YMR179W), Spt21p: microarray RNA expression level, cellular response to stress
- SSO2 (YMR183C), syntaxin: microarray RNA expression level, cellular response to stress
- RTP1 (YMR185W), Rtp1p: microarray RNA expression level, cellular response to stress
- HSC82 (YMR186W), Hsp90 family chaperone HSC82: microarray RNA expression level, cellular response to stress
- YMR187C, uncharacterized protein: microarray RNA expression level, cellular response to stress
- GCV2 (YMR189W), glycine decarboxylase subunit P: microarray RNA expression level, cellular response to stress
- RPL36A (YMR194W), 60S ribosomal protein eL36 RPL36A: microarray RNA expression level, cellular response to stress; microarray RNA expression level
- ICY1 (YMR195W), Icy1p: microarray RNA expression level, cellular response to stress
- ROT1 (YMR200W), Rot1p: microarray RNA expression level, cellular response to stress
- ERG2 (YMR202W), C-8 sterol isomerase ERG2: microarray RNA expression level, cellular response to stress
- YMR206W, uncharacterized protein: microarray RNA expression level, cellular response to stress
- ERG12 (YMR208W), mevalonate kinase: microarray RNA expression level, cellular response to stress
- YMR209C, uncharacterized protein: microarray RNA expression level, cellular response to stress
- DML1 (YMR211W), Dml1p: microarray RNA expression level, cellular response to stress
- SKY1 (YMR216C), serine/threonine protein kinase SKY1: microarray RNA expression level, cellular response to stress
- GUA1 (YMR217W), GMP synthase (glutamine-hydrolyzing): microarray RNA expression level, cellular response to stress
- ERG8 (YMR220W), phosphomevalonate kinase: microarray RNA expression level, cellular response to stress
- FMP42 (YMR221C), Fmp42p: microarray RNA expression level, cellular response to stress
- ORA1 (YMR226C), oxidoreductase: microarray RNA expression level, cellular response to stress
- RRP5 (YMR229C), Rrp5p: microarray RNA expression level, cellular response to stress
- RPS10B (YMR230W), 40S ribosomal protein eS10 RPS10B: microarray RNA expression level
- FUS2 (YMR232W), Fus2p: microarray RNA expression level, cellular response to stress; microarray RNA expression level
- TRI1 (YMR233W), Tri1p: microarray RNA expression level, cellular response to stress
- RNT1 (YMR239C), ribonuclease III: microarray RNA expression level, cellular response to stress
- CUS1 (YMR240C), U2 snRNP complex subunit CUS1: microarray RNA expression level, cellular response to stress
- YHM2 (YMR241W), Yhm2p: microarray RNA expression level, cellular response to stress
- RPL20A (YMR242C), 60S ribosomal protein eL20 RPL20A: microarray RNA expression level
- HOR7 (YMR251W-A), Hor7p: microarray RNA expression level, cellular response to stress
- MLO1 (YMR252C), Mlo1p: microarray RNA expression level, cellular response to stress
- YMR253C, uncharacterized protein: microarray RNA expression level, cellular response to stress
- COX7 (YMR256C), cytochrome c oxidase subunit VII: microarray RNA expression level
- TIF11 (YMR260C), translation initiation complex factor eIF1A: microarray RNA expression level, cellular response to stress
- TPS3 (YMR261C), trehalose 6-phosphate synthase/phosphatase complex subunit: microarray RNA expression level, cellular response to stress
- YMR265C, uncharacterized protein: microarray RNA expression level, cellular response to stress
- ZDS1 (YMR273C), Zds1p: microarray RNA expression level, cellular response to stress
- RCE1 (YMR274C), CAAX prenyl protease: microarray RNA expression level, cellular response to stress
- BUL1 (YMR275C), ubiquitin-ubiquitin ligase BUL1: microarray RNA expression level, cellular response to stress
- DSK2 (YMR276W), ubiquitin domain-containing protein DSK2: microarray RNA expression level, cellular response to stress
- FCP1 (YMR277W), protein serine/threonine phosphatase: microarray RNA expression level, cellular response to stress; microarray RNA expression level
- AEP2 (YMR282C), Aep2p: microarray RNA expression level, cellular response to stress
- HAS1 (YMR290C), ATP-dependent RNA helicase HAS1: microarray RNA expression level, cellular response to stress
- GOT1 (YMR292W), Got1p: microarray RNA expression level, cellular response to stress
- LCB1 (YMR296C), serine C-palmitoyltransferase LCB1: microarray RNA expression level, cellular response to stress; microarray RNA expression level
- ADE4 (YMR300C), amidophosphoribosyltransferase: microarray RNA expression level, cellular response to stress
- YME2 (YMR302C), Yme2p: microarray RNA expression level, cellular response to stress
- ADH2 (YMR303C), alcohol dehydrogenase ADH2: microarray RNA expression level
- YMR304C-A: microarray RNA expression level, cellular response to stress
- SCW10 (YMR305C), putative family 17 glucosidase: microarray RNA expression level, cellular response to stress
- PSE1 (YMR308C), importin PSE1: microarray RNA expression level, cellular response to stress; microarray RNA expression level
- NIP1 (YMR309C), translation initiation factor eIF3 core subunit c: microarray RNA expression level, cellular response to stress; microarray RNA expression level
- UPA2 (YMR310C), putative methyltransferase: microarray RNA expression level, cellular response to stress
- ELP6 (YMR312W), Elongator subunit ELP6: microarray RNA expression level, cellular response to stress
- YMR316C-B: microarray RNA expression level, cellular response to stress
- DIA1 (YMR316W), Dia1p: microarray RNA expression level, cellular response to stress; microarray RNA expression level
- FET4 (YMR319C), Fet4p: microarray RNA expression level, cellular response to stress; microarray RNA expression level
- YMR320W, uncharacterized protein: microarray RNA expression level, cellular response to stress
- SNO4 (YMR322C), glutathione-independent methylglyoxalase family protein: microarray RNA expression level, cellular response to stress
- ERR3 (YMR323W), phosphopyruvate hydratase ERR3: microarray RNA expression level
- RLP7 (YNL002C), Rlp7p: microarray RNA expression level, cellular response to stress
- LST8 (YNL006W), TOR complex subunit LST8: microarray RNA expression level, cellular response to stress
- SIS1 (YNL007C), type II HSP40 co-chaperone SIS1: microarray RNA expression level, cellular response to stress
- YNL011C, uncharacterized protein: microarray RNA expression level, cellular response to stress
- HEF3 (YNL014W), translation elongation factor EF-3: microarray RNA expression level
- SIW14 (YNL032W), putative tyrosine protein phosphatase SIW14: microarray RNA expression level, cellular response to stress
- NCE103 (YNL036W), carbonate dehydratase NCE103: microarray RNA expression level
- COG6 (YNL041C), Golgi transport complex subunit COG6: microarray RNA expression level, cellular response to stress
- YNL046W, uncharacterized protein: microarray RNA expression level, cellular response to stress
- SLM2 (YNL047C), phosphatidylinositol 4,5-bisphosphate-binding protein: microarray RNA expression level, cellular response to stress
- MSG5 (YNL053W), tyrosine/serine/threonine protein phosphatase MSG5: microarray RNA expression level, cellular response to stress
- NOP2 (YNL061W), rRNA (cytosine-C5-)-methyltransferase NOP2: microarray RNA expression level, cellular response to stress
- GCD10 (YNL062C), tRNA 1-methyladenosine methyltransferase subunit GCD10: microarray RNA expression level, cellular response to stress
- MTQ1 (YNL063W), S-adenosylmethionine-dependent methyltransferase: microarray RNA expression level, cellular response to stress
- YDJ1 (YNL064C), type I HSP40 co-chaperone YDJ1: microarray RNA expression level, cellular response to stress
- AQR1 (YNL065W), Aqr1p: microarray RNA expression level
- RPL9B (YNL067W), 60S ribosomal protein uL6 RPL9B: microarray RNA expression level, cellular response to stress; microarray RNA expression level
- RPL16B (YNL069C), 60S ribosomal protein uL13 RPL16B: chromatin immunoprecipitation-chip; microarray RNA expression level
- MSK1 (YNL073W), lysine--tRNA ligase MSK1: microarray RNA expression level, cellular response to stress
- IMP4 (YNL075W), snoRNA-binding rRNA-processing protein IMP4: microarray RNA expression level, cellular response to stress
- TPM1 (YNL079C), tropomyosin TPM1: microarray RNA expression level
- PMS1 (YNL082W), ATP-binding mismatch repair protein: microarray RNA expression level, cellular response to stress
- RHO2 (YNL090W), Rho family GTPase RHO2: microarray RNA expression level, cellular response to stress
- NST1 (YNL091W), Nst1p: microarray RNA expression level, cellular response to stress
- RPS7B (YNL096C), 40S ribosomal protein eS7 RPS7B: microarray RNA expression level, cellular response to stress; microarray RNA expression level
- AVT4 (YNL101W), Avt4p: microarray RNA expression level, cellular response to stress
- YNL108C, uncharacterized protein: microarray RNA expression level, cellular response to stress
- NOP15 (YNL110C), rRNA-binding ribosome biosynthesis protein NOP15: microarray RNA expression level, cellular response to stress
- CYB5 (YNL111C), Cyb5p: microarray RNA expression level, cellular response to stress
- DBP2 (YNL112W), DEAD-box ATP-dependent RNA helicase DBP2: microarray RNA expression level, cellular response to stress
- YNL115C, uncharacterized protein: microarray RNA expression level, cellular response to stress
- TEP1 (YNL128W), putative phosphatidylinositol-3,4,5-trisphosphate 3-phosphatase: microarray RNA expression level, cellular response to stress
- KRE33 (YNL132W), ribosome biosynthesis protein KRE33: microarray RNA expression level, cellular response to stress
- FYV6 (YNL133C), Fyv6p: microarray RNA expression level, cellular response to stress
- YNL134C, uncharacterized protein: microarray RNA expression level, cellular response to stress
- SRV2 (YNL138W), adenylate cyclase-binding protein: microarray RNA expression level, cellular response to stress
- AAH1 (YNL141W), adenine deaminase: microarray RNA expression level, cellular response to stress; microarray RNA expression level
- MEP2 (YNL142W), ammonium permease MEP2: microarray RNA expression level, cellular response to stress
- MFA2 (YNL145W), mating pheromone a: microarray RNA expression level, cellular response to stress
- YNL146W, uncharacterized protein: microarray RNA expression level
- ALF1 (YNL148C), Alf1p: microarray RNA expression level, cellular response to stress
- PGA2 (YNL149C), Pga2p: microarray RNA expression level, cellular response to stress
- RPC31 (YNL151C), DNA-directed RNA polymerase III subunit C31: microarray RNA expression level, cellular response to stress
- YCK2 (YNL154C), serine/threonine protein kinase YCK2: microarray RNA expression level, cellular response to stress
- CUZ1 (YNL155W), Cuz1p: microarray RNA expression level, cellular response to stress
- NSG2 (YNL156C), Nsg2p: microarray RNA expression level, cellular response to stress
- IGO1 (YNL157W), phosphatase regulator: microarray RNA expression level, cellular response to stress
- YGP1 (YNL160W), Ygp1p: microarray RNA expression level, cellular response to stress; microarray RNA expression level
- RPL42A (YNL162W), 60S ribosomal protein eL42 RPL42A: microarray RNA expression level, cellular response to stress; microarray RNA expression level
- IBD2 (YNL164C), Ibd2p: microarray RNA expression level, cellular response to stress
- YNL165W, uncharacterized protein: microarray RNA expression level, cellular response to stress
- BNI5 (YNL166C), Bni5p: microarray RNA expression level, cellular response to stress; microarray RNA expression level
- FMP41 (YNL168C), Fmp41p: microarray RNA expression level, cellular response to stress
- NOP13 (YNL175C), Nop13p: microarray RNA expression level, cellular response to stress
- RPS3 (YNL178W), 40S ribosomal protein uS3 RPS3: microarray RNA expression level, cellular response to stress; microarray RNA expression level
- YNL179C: microarray RNA expression level, cellular response to stress
- RHO5 (YNL180C), Rho family GTPase RHO5: microarray RNA expression level, cellular response to stress
- IPI3 (YNL182C), chromatin-binding/pre-rRNA-processing protein IPI3: microarray RNA expression level, cellular response to stress; microarray RNA expression level
- UBP10 (YNL186W), ubiquitin-specific protease UBP10: microarray RNA expression level, cellular response to stress
- YNL193W, uncharacterized protein: microarray RNA expression level, cellular response to stress
- RTT106 (YNL206C), Rtt106p: microarray RNA expression level, cellular response to stress
- RIO2 (YNL207W), protein kinase RIO2: microarray RNA expression level, cellular response to stress
- SSB2 (YNL209W), Hsp70 family ATPase SSB2: microarray RNA expression level, cellular response to stress; microarray RNA expression level
- MGS1 (YNL218W), ssDNA-dependent ATPase MGS1: microarray RNA expression level, cellular response to stress
- ADE12 (YNL220W), adenylosuccinate synthase: microarray RNA expression level
- PDR16 (YNL231C), phosphatidylinositol transporter: microarray RNA expression level, cellular response to stress
- YNL234W, uncharacterized protein: microarray RNA expression level, cellular response to stress
- LAP3 (YNL239W), bleomycin hydrolase: microarray RNA expression level, cellular response to stress
- NAR1 (YNL240C), iron-sulfur cluster assembly protein NAR1: microarray RNA expression level, cellular response to stress
- ZWF1 (YNL241C), glucose-6-phosphate dehydrogenase: microarray RNA expression level, cellular response to stress; microarray RNA expression level
- ATG2 (YNL242W), Atg2p: microarray RNA expression level, cellular response to stress
- SUI1 (YNL244C), translation initiation factor eIF1: microarray RNA expression level, cellular response to stress
- CRS1 (YNL247W), cysteine--tRNA ligase: microarray RNA expression level, cellular response to stress
- RPA49 (YNL248C), DNA-directed RNA polymerase I subunit RPA49: microarray RNA expression level, cellular response to stress
- GIS2 (YNL255C), mRNA-binding translational activator GIS2: microarray RNA expression level, cellular response to stress; microarray RNA expression level
- DSL1 (YNL258C), Dsl1p: microarray RNA expression level, cellular response to stress
- POL2 (YNL262W), DNA polymerase epsilon catalytic subunit: microarray RNA expression level, cellular response to stress
- CAF120 (YNL278W), Caf120p: microarray RNA expression level, cellular response to stress
- PRM1 (YNL279W), pheromone-regulated protein PRM1: microarray RNA expression level, cellular response to stress; microarray RNA expression level
- PCL1 (YNL289W), Pcl1p: microarray RNA expression level, cellular response to stress
- CLA4 (YNL298W), serine/threonine protein kinase CLA4: microarray RNA expression level, cellular response to stress
- RPL18B (YNL301C), 60S ribosomal protein eL18 RPL18B: microarray RNA expression level, cellular response to stress; microarray RNA expression level
- RPS19B (YNL302C), 40S ribosomal protein eS19 RPS19B: microarray RNA expression level
- STB1 (YNL309W), Stb1p: microarray RNA expression level, cellular response to stress
- RFA2 (YNL312W), Rfa2p: microarray RNA expression level, cellular response to stress
- EMW1 (YNL313C), tetratricopeptide repeat-containing protein EMW1: microarray RNA expression level, cellular response to stress
- YNL320W, uncharacterized protein: microarray RNA expression level, cellular response to stress
- VNX1 (YNL321W), calcium/hydrogen antiporter: microarray RNA expression level, cellular response to stress
- FIG4 (YNL325C), phosphatidylinositol-3,5-bisphosphate 5-phosphatase: microarray RNA expression level, cellular response to stress
- MDJ2 (YNL328C), Mdj2p: microarray RNA expression level, cellular response to stress
- AAD14 (YNL331C), putative aryl-alcohol dehydrogenase: microarray RNA expression level, cellular response to stress
- SNO2 (YNL334C), putative pyridoxal 5'-phosphate synthase: microarray RNA expression level, cellular response to stress
- DDI3 (YNL335W), cyanamide hydratase: microarray RNA expression level, cellular response to stress
- YRF1-6 (YNL339C), Y' element ATP-dependent helicase protein 1 copy 6: microarray RNA expression level, cellular response to stress
- RPC34 (YNR003C), DNA-directed RNA polymerase III subunit C34: microarray RNA expression level, cellular response to stress
- PRP2 (YNR011C), DEAH-box RNA-dependent ATPase PRP2: microarray RNA expression level, cellular response to stress
- URK1 (YNR012W), uridine kinase URK1: microarray RNA expression level, cellular response to stress
- YNR014W, uncharacterized protein: microarray RNA expression level, cellular response to stress
- SMM1 (YNR015W), tRNA-dihydrouridine(20) synthase (NAD(+)): microarray RNA expression level, cellular response to stress
- TIM23 (YNR017W), protein transporter TIM23: microarray RNA expression level
- MPP6 (YNR024W), Mpp6p: microarray RNA expression level, cellular response to stress
- HUB1 (YNR032C-A), ubiquitin-like protein HUB1: microarray RNA expression level, cellular response to stress
- PPG1 (YNR032W), putative serine/threonine-protein kinase PPG1: microarray RNA expression level, cellular response to stress
- EGO4 (YNR034W-A), Ego4p: microarray RNA expression level, cellular response to stress
- RSM19 (YNR037C), mitochondrial 37S ribosomal protein uS19m RSM19: microarray RNA expression level, cellular response to stress
- DBP6 (YNR038W), putative ATP-dependent RNA helicase DBP6: microarray RNA expression level, cellular response to stress
- COQ2 (YNR041C), 4-hydroxybenzoate octaprenyltransferase: microarray RNA expression level, cellular response to stress
- MVD1 (YNR043W), diphosphomevalonate decarboxylase MVD1: microarray RNA expression level, cellular response to stress
- AGA1 (YNR044W), Aga1p: microarray RNA expression level, cellular response to stress
- TRM112 (YNR046W), RNA methylation protein TRM112: microarray RNA expression level
- LYS9 (YNR050C), saccharopine dehydrogenase (NADP+, L-glutamate-forming): microarray RNA expression level, cellular response to stress
- BRE5 (YNR051C), Bre5p: microarray RNA expression level, cellular response to stress
- NOG2 (YNR053C), putative GTPase NOG2: microarray RNA expression level, cellular response to stress; microarray RNA expression level
- ESF2 (YNR054C), RNA-binding ATPase activator ESF2: microarray RNA expression level, cellular response to stress
- HOL1 (YNR055C), Hol1p: microarray RNA expression level, cellular response to stress; microarray RNA expression level
- BIO5 (YNR056C), Bio5p: microarray RNA expression level, cellular response to stress
- BIO4 (YNR057C), dethiobiotin synthase: microarray RNA expression level, cellular response to stress
- BIO3 (YNR058W), adenosylmethionine-8-amino-7-oxononanoate transaminase: microarray RNA expression level, cellular response to stress
- MNT4 (YNR059W), putative alpha-1,3-mannosyltransferase: microarray RNA expression level, cellular response to stress
- PUL4 (YNR063W), Pul4p: microarray RNA expression level
- YNR064C, epoxide hydrolase: microarray RNA expression level, cellular response to stress
- YNR065C, uncharacterized protein: microarray RNA expression level, cellular response to stress
- COS10 (YNR075W), Cos10p: microarray RNA expression level, cellular response to stress
- PAU6 (YNR076W), seripauperin PAU6: microarray RNA expression level, cellular response to stress
- IZH2 (YOL002C), PAQR-type receptor: microarray RNA expression level, cellular response to stress
- PFA4 (YOL003C), palmitoyltransferase PFA4: microarray RNA expression level, cellular response to stress
- RCL1 (YOL010W), rRNA-processing endoribonuclease: microarray RNA expression level, cellular response to stress; microarray RNA expression level
- HTZ1 (YOL012C), histone H2AZ: microarray RNA expression level, cellular response to stress
- YOL014W, uncharacterized protein: microarray RNA expression level, cellular response to stress; microarray RNA expression level
- CMK2 (YOL016C), calmodulin-dependent protein kinase CMK2: microarray RNA expression level, cellular response to stress; microarray RNA expression level
- ESC8 (YOL017W), Esc8p: microarray RNA expression level, cellular response to stress
- TLG2 (YOL018C), t-SNARE syntaxin TLG2: microarray RNA expression level, cellular response to stress
- TAT2 (YOL020W), aromatic amino acid transmembrane transporter TAT2: microarray RNA expression level, cellular response to stress
- DIS3 (YOL021C), exosome catalytic subunit DIS3: microarray RNA expression level, cellular response to stress
- GAS5 (YOL030W), 1,3-beta-glucanosyltransferase: microarray RNA expression level, cellular response to stress
- SIL1 (YOL031C), Sil1p: microarray RNA expression level, cellular response to stress
- SMC5 (YOL034W), DNA repair ATPase SMC5: microarray RNA expression level, cellular response to stress
- YOL038C-A, uncharacterized protein: microarray RNA expression level, cellular response to stress
- PRE6 (YOL038W), proteasome core particle subunit alpha 4: microarray RNA expression level, cellular response to stress
- RPP2A (YOL039W), ribosomal protein P2 RPP2A: microarray RNA expression level, cellular response to stress; microarray RNA expression level
- RPS15 (YOL040C), 40S ribosomal protein uS19 RPS15: microarray RNA expression level, cellular response to stress; microarray RNA expression level
- NOP12 (YOL041C), rRNA-processing protein NOP12: microarray RNA expression level, cellular response to stress
- NTG2 (YOL043C), bifunctional N-glycosylase/AP lyase NTG2: microarray RNA expression level, cellular response to stress; microarray RNA expression level
- PSK2 (YOL045W), serine/threonine protein kinase PSK2: microarray RNA expression level, cellular response to stress
- LDS2 (YOL047C), Lds2p: microarray RNA expression level, cellular response to stress
- SPE2 (YOL052C), adenosylmethionine decarboxylase SPE2: microarray RNA expression level, cellular response to stress
- THI20 (YOL055C), trifunctional hydroxymethylpyrimidine kinase/phosphomethylpyrimidine kinase/thiaminase: microarray RNA expression level, cellular response to stress
- GPM3 (YOL056W), phosphoglycerate mutase family protein GPM3: microarray RNA expression level, cellular response to stress
- ARG1 (YOL058W), argininosuccinate synthase: microarray RNA expression level, cellular response to stress
- GPD2 (YOL059W), glycerol-3-phosphate dehydrogenase (NAD(+)) GPD2: microarray RNA expression level
- MAM3 (YOL060C), Mam3p: microarray RNA expression level, cellular response to stress
- PRS5 (YOL061W), ribose phosphate diphosphokinase subunit PRS5: microarray RNA expression level, cellular response to stress; microarray RNA expression level
- RIB2 (YOL066C), bifunctional DRAP deaminase/tRNA pseudouridine synthase RIB2: microarray RNA expression level, cellular response to stress
- HST1 (YOL068C), histone deacetylase HST1: microarray RNA expression level, cellular response to stress
- NBA1 (YOL070C), Nba1p: microarray RNA expression level, cellular response to stress
- YOL075C, uncharacterized protein: microarray RNA expression level, cellular response to stress
- BRX1 (YOL077C), ribosome biogenesis protein BRX1: microarray RNA expression level, cellular response to stress
- REX4 (YOL080C), putative 3'-5' exonuclease: microarray RNA expression level, cellular response to stress
- ATG19 (YOL082W), Atg19p: microarray RNA expression level, cellular response to stress
- ADH1 (YOL086C), alcohol dehydrogenase ADH1: microarray RNA expression level
- MSH2 (YOL090W), mismatch repair ATPase MSH2: microarray RNA expression level, cellular response to stress

Regulator: SFP1
Regulator gene: YLR403W, zinc-coordinating transcription factor SFP1
